Curated chemical-gene interactions, Comparative Toxicogenomics Database
Organism: Mus musculus

Interactions in context:
- the compound binds to and results in decreased activity of HTR1A protein (PMID 22050051)

Compound: 1,2-benzisothiazol-3(2H)-one, 2-(4-(4-(7-chloro-2,3-dihydro-1,4-benzodioxin-5-yl)-1-piperazinyl)butyl)-, 1,1-dioxide (MeSH C106973)
